Curated chemical-gene interactions, Comparative Toxicogenomics Database
Organism: Homo sapiens

Interactions in context:
- [CYP3A4 protein affects the susceptibility to the compound] which affects the expression of ABCC1 mRNA (PMID 38160208)
- [CYP3A4 protein affects the susceptibility to the compound] which affects the expression of ACP5 mRNA (PMID 38160208)
- [CYP3A4 protein affects the susceptibility to the compound] which affects the expression of ACVR1 mRNA (PMID 38160208)
- [CYP3A4 protein affects the susceptibility to the compound] which affects the expression of ADCY7 mRNA (PMID 38160208)
- [CYP3A4 protein affects the susceptibility to the compound] which affects the expression of ADORA2B mRNA (PMID 38160208)
- [CYP3A4 protein affects the susceptibility to the compound] which affects the expression of ALYREF mRNA (PMID 38160208)
- [CYP3A4 protein affects the susceptibility to the compound] which affects the expression of APOA2 mRNA (PMID 38160208)
- [CYP3A4 protein affects the susceptibility to the compound] which affects the expression of APP mRNA (PMID 38160208)
- [CYP3A4 protein affects the susceptibility to the compound] which affects the expression of ASS1 mRNA (PMID 38160208)
- [CYP3A4 protein affects the susceptibility to the compound] which affects the expression of ATAD5 mRNA (PMID 38160208)
- [CYP3A4 protein affects the susceptibility to the compound] which affects the expression of ATRX mRNA (PMID 38160208)
- [CYP3A4 protein affects the susceptibility to the compound] which affects the expression of AXL mRNA (PMID 38160208)
- [CYP3A4 protein affects the susceptibility to the compound] which affects the expression of BLM mRNA (PMID 38160208)
- [CYP3A4 protein affects the susceptibility to the compound] which affects the expression of BMP6 mRNA (PMID 38160208)
- [CYP3A4 protein affects the susceptibility to the compound] which affects the expression of BMP8B mRNA (PMID 38160208)
- [CYP3A4 protein affects the susceptibility to the compound] which affects the expression of BRCA1 mRNA (PMID 38160208)
- [CYP3A4 protein affects the susceptibility to the compound] which affects the expression of C4A mRNA (PMID 38160208)
- [CYP3A4 protein affects the susceptibility to the compound] which affects the expression of CCL15 mRNA (PMID 38160208)
- [CYP3A4 protein affects the susceptibility to the compound] which affects the expression of CCL20 mRNA (PMID 38160208)
- [CYP3A4 protein affects the susceptibility to the compound] which affects the expression of CCR6 mRNA (PMID 38160208)
- [CYP3A4 protein affects the susceptibility to the compound] which affects the expression of CD68 mRNA (PMID 38160208)
- [CYP3A4 protein affects the susceptibility to the compound] which affects the expression of CDC45 mRNA (PMID 38160208)
- [CYP3A4 protein affects the susceptibility to the compound] which affects the expression of CDC6 mRNA (PMID 38160208)
- [CYP3A4 protein affects the susceptibility to the compound] which affects the expression of CDT1 mRNA (PMID 38160208)
- [CYP3A4 protein affects the susceptibility to the compound] which affects the expression of CEBPB mRNA (PMID 38160208)
- [CYP3A4 protein affects the susceptibility to the compound] which affects the expression of CSF1 mRNA (PMID 38160208)
- [CYP3A4 protein affects the susceptibility to the compound] which affects the expression of CYBA mRNA (PMID 38160208)
- CYP3A4 protein affects the susceptibility to the compound (PMID 38160208)
- [CYP3A4 protein affects the susceptibility to the compound] which affects the expression of DAGLA mRNA (PMID 38160208)
- [CYP3A4 protein affects the susceptibility to the compound] which affects the expression of DBF4B mRNA (PMID 38160208)
- [CYP3A4 protein affects the susceptibility to the compound] which affects the expression of DBF4 mRNA (PMID 38160208)
- [CYP3A4 protein affects the susceptibility to the compound] which affects the expression of DDT mRNA (PMID 38160208)
- [CYP3A4 protein affects the susceptibility to the compound] which affects the expression of DDX23 mRNA (PMID 38160208)
- [CYP3A4 protein affects the susceptibility to the compound] which affects the expression of DNA2 mRNA (PMID 38160208)
- [CYP3A4 protein affects the susceptibility to the compound] which affects the expression of DSCC1 mRNA (PMID 38160208)
- [CYP3A4 protein affects the susceptibility to the compound] which affects the expression of E2F7 mRNA (PMID 38160208)
- [CYP3A4 protein affects the susceptibility to the compound] which affects the expression of E2F8 mRNA (PMID 38160208)
- [CYP3A4 protein affects the susceptibility to the compound] which affects the expression of EME1 mRNA (PMID 38160208)
- [CYP3A4 protein affects the susceptibility to the compound] which affects the expression of EPHA2 mRNA (PMID 38160208)
- [CYP3A4 protein affects the susceptibility to the compound] which affects the expression of F2RL1 mRNA (PMID 38160208)
- [CYP3A4 protein affects the susceptibility to the compound] which affects the expression of FBXO5 mRNA (PMID 38160208)
- [CYP3A4 protein affects the susceptibility to the compound] which affects the expression of FBXO6 mRNA (PMID 38160208)
- [CYP3A4 protein affects the susceptibility to the compound] which affects the expression of FEN1 mRNA (PMID 38160208)
- [CYP3A4 protein affects the susceptibility to the compound] which affects the expression of FN1 mRNA (PMID 38160208)
- [CYP3A4 protein affects the susceptibility to the compound] which affects the expression of FNDC4 mRNA (PMID 38160208)
- [CYP3A4 protein affects the susceptibility to the compound] which affects the expression of FURIN mRNA (PMID 38160208)
- [CYP3A4 protein affects the susceptibility to the compound] which affects the expression of GEN1 mRNA (PMID 38160208)
- [CYP3A4 protein affects the susceptibility to the compound] which affects the expression of GINS1 mRNA (PMID 38160208)
- [CYP3A4 protein affects the susceptibility to the compound] which affects the expression of GINS2 mRNA (PMID 38160208)
- [CYP3A4 protein affects the susceptibility to the compound] which affects the expression of GINS3 mRNA (PMID 38160208)
- [CYP3A4 protein affects the susceptibility to the compound] which affects the expression of GINS4 mRNA (PMID 38160208)
- [CYP3A4 protein affects the susceptibility to the compound] which affects the expression of GMNN mRNA (PMID 38160208)
- [CYP3A4 protein affects the susceptibility to the compound] which affects the expression of HAMP mRNA (PMID 38160208)
- [CYP3A4 protein affects the susceptibility to the compound] which affects the expression of HDAC1 mRNA (PMID 38160208)
- [CYP3A4 protein affects the susceptibility to the compound] which affects the expression of HDAC4 mRNA (PMID 38160208)
- [CYP3A4 protein affects the susceptibility to the compound] which affects the expression of HK1 mRNA (PMID 38160208)
- [CYP3A4 protein affects the susceptibility to the compound] which affects the expression of HSPG2 mRNA (PMID 38160208)
- [CYP3A4 protein affects the susceptibility to the compound] which affects the expression of IFNGR1 mRNA (PMID 38160208)
- [CYP3A4 protein affects the susceptibility to the compound] which affects the expression of IGF1 mRNA (PMID 38160208)
- [CYP3A4 protein affects the susceptibility to the compound] which affects the expression of IKBKG mRNA (PMID 38160208)
- [CYP3A4 protein affects the susceptibility to the compound] which affects the expression of IL4R mRNA (PMID 38160208)
- [CYP3A4 protein affects the susceptibility to the compound] which affects the expression of IL6R mRNA (PMID 38160208)
- [CYP3A4 protein affects the susceptibility to the compound] which affects the expression of IRAK2 mRNA (PMID 38160208)
- [CYP3A4 protein affects the susceptibility to the compound] which affects the expression of IRF3 mRNA (PMID 38160208)
- [CYP3A4 protein affects the susceptibility to the compound] which affects the expression of ITGB1 mRNA (PMID 38160208)
- [CYP3A4 protein affects the susceptibility to the compound] which affects the expression of KDM6B mRNA (PMID 38160208)
- [CYP3A4 protein affects the susceptibility to the compound] which affects the expression of LGALS1 mRNA (PMID 38160208)
- [CYP3A4 protein affects the susceptibility to the compound] which affects the expression of LIG1 mRNA (PMID 38160208)
- [CYP3A4 protein affects the susceptibility to the compound] which affects the expression of MAPK13 mRNA (PMID 38160208)
- [CYP3A4 protein affects the susceptibility to the compound] which affects the expression of MAPKAPK2 mRNA (PMID 38160208)
- [CYP3A4 protein affects the susceptibility to the compound] which affects the expression of MCM10 mRNA (PMID 38160208)
- [CYP3A4 protein affects the susceptibility to the compound] which affects the expression of MCM2 mRNA (PMID 38160208)
- [CYP3A4 protein affects the susceptibility to the compound] which affects the expression of MCM3 mRNA (PMID 38160208)
- [CYP3A4 protein affects the susceptibility to the compound] which affects the expression of MCM4 mRNA (PMID 38160208)
- [CYP3A4 protein affects the susceptibility to the compound] which affects the expression of MCM5 mRNA (PMID 38160208)
- [CYP3A4 protein affects the susceptibility to the compound] which affects the expression of MCM6 mRNA (PMID 38160208)
- [CYP3A4 protein affects the susceptibility to the compound] which affects the expression of MCM7 mRNA (PMID 38160208)
- [CYP3A4 protein affects the susceptibility to the compound] which affects the expression of MCM8 mRNA (PMID 38160208)
- [CYP3A4 protein affects the susceptibility to the compound] which affects the expression of METRNL mRNA (PMID 38160208)
- [CYP3A4 protein affects the susceptibility to the compound] which affects the expression of MGME1 mRNA (PMID 38160208)
- [CYP3A4 protein affects the susceptibility to the compound] which affects the expression of MGST2 mRNA (PMID 38160208)
- [CYP3A4 protein affects the susceptibility to the compound] which affects the expression of MMS22L mRNA (PMID 38160208)
- [CYP3A4 protein affects the susceptibility to the compound] which affects the expression of MRE11 mRNA (PMID 38160208)
- [CYP3A4 protein affects the susceptibility to the compound] which affects the expression of MTOR mRNA (PMID 38160208)
- [CYP3A4 protein affects the susceptibility to the compound] which affects the expression of NEAT1 mRNA (PMID 38160208)
- [CYP3A4 protein affects the susceptibility to the compound] which affects the expression of NFKBIB mRNA (PMID 38160208)
- [CYP3A4 protein affects the susceptibility to the compound] which affects the expression of NINJ1 mRNA (PMID 38160208)
- [CYP3A4 protein affects the susceptibility to the compound] which affects the expression of NLRP1 mRNA (PMID 38160208)
- [CYP3A4 protein affects the susceptibility to the compound] which affects the expression of NR1D1 mRNA (PMID 38160208)
- [CYP3A4 protein affects the susceptibility to the compound] which affects the expression of NUCKS1 mRNA (PMID 38160208)
- [CYP3A4 protein affects the susceptibility to the compound] which affects the expression of NUPR1 mRNA (PMID 38160208)
- [CYP3A4 protein affects the susceptibility to the compound] which affects the expression of ORC1 mRNA (PMID 38160208)
- [CYP3A4 protein affects the susceptibility to the compound] which affects the expression of ORC3 mRNA (PMID 38160208)
- [CYP3A4 protein affects the susceptibility to the compound] which affects the expression of ORC5 mRNA (PMID 38160208)
- [CYP3A4 protein affects the susceptibility to the compound] which affects the expression of ORC6 mRNA (PMID 38160208)
- [CYP3A4 protein affects the susceptibility to the compound] which affects the expression of OSMR mRNA (PMID 38160208)
- [CYP3A4 protein affects the susceptibility to the compound] which affects the expression of PARP1 mRNA (PMID 38160208)
- [CYP3A4 protein affects the susceptibility to the compound] which affects the expression of PCNA mRNA (PMID 38160208)
- [CYP3A4 protein affects the susceptibility to the compound] which affects the expression of PIK3CD mRNA (PMID 38160208)
- [CYP3A4 protein affects the susceptibility to the compound] which affects the expression of POLA1 mRNA (PMID 38160208)
- [CYP3A4 protein affects the susceptibility to the compound] which affects the expression of POLA2 mRNA (PMID 38160208)
- [CYP3A4 protein affects the susceptibility to the compound] which affects the expression of POLD2 mRNA (PMID 38160208)
- [CYP3A4 protein affects the susceptibility to the compound] which affects the expression of POLD3 mRNA (PMID 38160208)
- [CYP3A4 protein affects the susceptibility to the compound] which affects the expression of POLE2 mRNA (PMID 38160208)
- [CYP3A4 protein affects the susceptibility to the compound] which affects the expression of POLE3 mRNA (PMID 38160208)
- [CYP3A4 protein affects the susceptibility to the compound] which affects the expression of POLE mRNA (PMID 38160208)
- [CYP3A4 protein affects the susceptibility to the compound] which affects the expression of POLQ mRNA (PMID 38160208)
- [CYP3A4 protein affects the susceptibility to the compound] which affects the expression of PPARD mRNA (PMID 38160208)
- [CYP3A4 protein affects the susceptibility to the compound] which affects the expression of PRDX5 mRNA (PMID 38160208)
- [CYP3A4 protein affects the susceptibility to the compound] which affects the expression of PRIM1 mRNA (PMID 38160208)
- [CYP3A4 protein affects the susceptibility to the compound] which affects the expression of PRIM2 mRNA (PMID 38160208)
- [CYP3A4 protein affects the susceptibility to the compound] which affects the expression of PRKCZ mRNA (PMID 38160208)
- [CYP3A4 protein affects the susceptibility to the compound] which affects the expression of RAD51 mRNA (PMID 38160208)
- [CYP3A4 protein affects the susceptibility to the compound] which affects the expression of RBBP8 mRNA (PMID 38160208)
- [CYP3A4 protein affects the susceptibility to the compound] which affects the expression of RECQL4 mRNA (PMID 38160208)
- [CYP3A4 protein affects the susceptibility to the compound] which affects the expression of RFC1 mRNA (PMID 38160208)
- [CYP3A4 protein affects the susceptibility to the compound] which affects the expression of RFC2 mRNA (PMID 38160208)
- [CYP3A4 protein affects the susceptibility to the compound] which affects the expression of RFC3 mRNA (PMID 38160208)
- [CYP3A4 protein affects the susceptibility to the compound] which affects the expression of RFC4 mRNA (PMID 38160208)
- [CYP3A4 protein affects the susceptibility to the compound] which affects the expression of RFC5 mRNA (PMID 38160208)
- [CYP3A4 protein affects the susceptibility to the compound] which affects the expression of RFWD3 mRNA (PMID 38160208)
- [CYP3A4 protein affects the susceptibility to the compound] which affects the expression of RHBDF2 mRNA (PMID 38160208)
- [CYP3A4 protein affects the susceptibility to the compound] which affects the expression of RPA1 mRNA (PMID 38160208)
- [CYP3A4 protein affects the susceptibility to the compound] which affects the expression of RPS6KA4 mRNA (PMID 38160208)
- [CYP3A4 protein affects the susceptibility to the compound] which affects the expression of RRM1 mRNA (PMID 38160208)
- [CYP3A4 protein affects the susceptibility to the compound] which affects the expression of SAMHD1 mRNA (PMID 38160208)
- [CYP3A4 protein affects the susceptibility to the compound] which affects the expression of SBNO2 mRNA (PMID 38160208)
- [CYP3A4 protein affects the susceptibility to the compound] which affects the expression of SCYL1 mRNA (PMID 38160208)
- [CYP3A4 protein affects the susceptibility to the compound] which affects the expression of SERPINE1 mRNA (PMID 38160208)
- [CYP3A4 protein affects the susceptibility to the compound] which affects the expression of SETMAR mRNA (PMID 38160208)
- [CYP3A4 protein affects the susceptibility to the compound] which affects the expression of SPP1 mRNA (PMID 38160208)
- [CYP3A4 protein affects the susceptibility to the compound] which affects the expression of STK39 mRNA (PMID 38160208)
- [CYP3A4 protein affects the susceptibility to the compound] which affects the expression of TGFB1 mRNA (PMID 38160208)
- [CYP3A4 protein affects the susceptibility to the compound] which affects the expression of THBS1 mRNA (PMID 38160208)
- [CYP3A4 protein affects the susceptibility to the compound] which affects the expression of THOC1 mRNA (PMID 38160208)
- [CYP3A4 protein affects the susceptibility to the compound] which affects the expression of TICAM1 mRNA (PMID 38160208)
- [CYP3A4 protein affects the susceptibility to the compound] which affects the expression of TICRR mRNA (PMID 38160208)
- [CYP3A4 protein affects the susceptibility to the compound] which affects the expression of TIMP1 mRNA (PMID 38160208)
- [CYP3A4 protein affects the susceptibility to the compound] which affects the expression of TIPIN mRNA (PMID 38160208)
- [CYP3A4 protein affects the susceptibility to the compound] which affects the expression of TNFRSF1A mRNA (PMID 38160208)
- [CYP3A4 protein affects the susceptibility to the compound] which affects the expression of TOLLIP mRNA (PMID 38160208)
- [CYP3A4 protein affects the susceptibility to the compound] which affects the expression of TOPBP1 mRNA (PMID 38160208)
- [CYP3A4 protein affects the susceptibility to the compound] which affects the expression of TRAIP mRNA (PMID 38160208)
- [CYP3A4 protein affects the susceptibility to the compound] which affects the expression of TWNK mRNA (PMID 38160208)
- [CYP3A4 protein affects the susceptibility to the compound] which affects the expression of TYRO3 mRNA (PMID 38160208)
- [CYP3A4 protein affects the susceptibility to the compound] which affects the expression of UNC13D mRNA (PMID 38160208)
- [CYP3A4 protein affects the susceptibility to the compound] which affects the expression of UPF1 mRNA (PMID 38160208)
- [CYP3A4 protein affects the susceptibility to the compound] which affects the expression of WDHD1 mRNA (PMID 38160208)
- [CYP3A4 protein affects the susceptibility to the compound] which affects the expression of WNK4 mRNA (PMID 38160208)
- [CYP3A4 protein affects the susceptibility to the compound] which affects the expression of WRN mRNA (PMID 38160208)
- [CYP3A4 protein affects the susceptibility to the compound] which affects the expression of XIAP mRNA (PMID 38160208)
- [CYP3A4 protein affects the susceptibility to the compound] which affects the expression of ZYX mRNA (PMID 38160208)
- the compound inhibits the reaction [IYD protein results in increased metabolism of Monoiodotyrosine] (PMID 33352258)

Effects on cell and tissue processes:
- [CYP3A4 protein affects the susceptibility to the compound] which affects cellular metabolic process, in Hep G2 Cells (PMID 38160208)
- [CYP3A4 protein affects the susceptibility to the compound] which affects DNA catabolic process, endonucleolytic, in Hep G2 Cells (PMID 38160208)
- [[CYP3A4 protein affects the susceptibility to the compound] which affects mitotic cell cycle process] which affects mitotic S phase, in Hep G2 Cells (PMID 38160208)

Compound: 2,2'-methylenebis(4-methyl-6-tert-butylphenol) (MeSH C008437)
